Synechococcus elongatus PCC 7942: enzymatic reactions outside pathways, EC 2.3

Source: SynelCyc

Reactions:
- a protein + an L-leucyl-[tRNALeu] <=> a tRNALeu + L-leucyl-[protein] + H+ (EC 2.3.2.6; LEUCYLTRANSFERASE-RXN)
   enzyme: leucyl/phenylalanyl-tRNA--protein transferase, encoded by aat (SYNPCC7942_0606); located in cytosol
- a peptidyl-[tRNA] + a charged tRNA <=> an uncharged tRNA + a peptidyl-aminoacyl-[tRNA] (EC 2.3.2.12; PEPTIDYLTRANSFERASE-RXN)
   enzyme: peptidyltransferase, encoded by rpsA2 (SYNPCC7942_1591) + rpsU (SYNPCC7942_1774) + rpsP (SYNPCC7942_1772) + rpsJ (SYNPCC7942_0883) + rpsE (SYNPCC7942_2216) + rpsC (SYNPCC7942_2226) + rpsB (SYNPCC7942_2530) + rpsD (SYNPCC7942_1487) + rpsF (SYNPCC7942_0012) + rpsG (SYNPCC7942_0886) + rpsH (SYNPCC7942_2219) + rpsK (SYNPCC7942_2210) + rpsL (SYNPCC7942_0887) + rpsM (SYNPCC7942_2211) + rpsO (SYNPCC7942_2299) + rpsQ (SYNPCC7942_2223) + rpsR (SYNPCC7942_1123) + rpsS (SYNPCC7942_2228) + rpsT (SYNPCC7942_1520) + rrsA (SYNPCC7942_R0004) + rpsI (SYNPCC7942_2205) + rpsN (SYNPCC7942_0446) + rplA (SYNPCC7942_0633) + rplB (SYNPCC7942_2229) + rplC (SYNPCC7942_2232) + rplD (SYNPCC7942_2231) + rplE (SYNPCC7942_2220) + rplF (SYNPCC7942_2218) + rplI (SYNPCC7942_2559) + rplJ (SYNPCC7942_0632) + rplL (SYNPCC7942_0631) + rplK (SYNPCC7942_0634) + rplM (SYNPCC7942_2206) + rplN (SYNPCC7942_2222) + rplO (SYNPCC7942_2215) + rplP (SYNPCC7942_2225) + rplQ (SYNPCC7942_2208) + rplR (SYNPCC7942_2217) + rplS (SYNPCC7942_2541) + rplT (SYNPCC7942_1277) + rplU (SYNPCC7942_1219) + rplV (SYNPCC7942_2227) + rplW (SYNPCC7942_2230) + rplX (SYNPCC7942_2221) + rpmA (SYNPCC7942_1220) + rpmB (SYNPCC7942_0042) + rpmC (SYNPCC7942_2224) + rpmE (SYNPCC7942_2204) + rpmF (SYNPCC7942_0997) + rpmG (SYNPCC7942_1122) + rpmH (SYNPCC7942_1614) + rpmI (SYNPCC7942_1278) + rpmJ (SYNPCC7942_2212) + rrfA (SYNPCC7942_R0006) + rrlA (SYNPCC7942_R0005)
- oxaloacetate + H2O + propanoyl-CoA <=> H+ + (2S,3S)-2-methylcitrate + coenzyme A (EC 2.3.3.5; 2-METHYLCITRATE-SYNTHASE-RXN)
   enzyme: 2-methylcitrate synthase/citrate synthase II, encoded by gltA (SYNPCC7942_0612); located in cytosol
- 2-oxoglutarate + H2O + acetyl-CoA <=> H+ + (2R)-homocitrate + coenzyme A (EC 2.3.3.14; HOMOCITRATE-SYNTHASE-RXN)
   enzyme: homocitrate synthase, encoded by leuA1 (SYNPCC7942_0428)
- a 2,3,4-saturated 2-lysophosphatidate + a 2,3,4-saturated fatty acyl-[acp] <=> a 2,3,4-saturated 1,2-diacyl-sn-glycerol 3-phosphate + a soluble [acyl-carrier protein] (EC 2.3.1.51; RXN0-5514)
   enzyme: 1-acyl-sn-glycerol-3-phosphate acyltransferase domain protein, encoded by SYNPCC7942_1457; located in membrane
- chloramphenicol + acetyl-CoA <=> chloramphenicol 3-acetate + coenzyme A (EC 2.3.1.28; CHLORAMPHENICOL-O-ACETYLTRANSFERASE-RXN)
   enzyme: Chloramphenicol O-acetyltransferase, encoded by cat (SYNPCC7942_0704)
- an acyl-[acyl-carrier protein] + a malonyl-[acp] + H+ <=> a 3-oxoacyl-[acyl-carrier protein] + CO2 + a soluble [acyl-carrier protein] (EC 2.3.1.41; 2.3.1.41-RXN)
   enzyme: 3-oxoacyl-(acyl-carrier protein) reductase, gene not recorded
- a (3R,7Z,10Z,13Z,16Z,19Z)-3-hydroxydocosa-7,10,13,16,19-pentaenoyl-[acp] + NADP+ <=> a (7Z,10Z,13Z,16Z,19Z)-3-oxodocosa-7,10,13,16,19-pentaenoyl-[acp] + NADPH + H+ (EC 2.3.1.86, 2.3.1.85, 1.1.1.100; RXN-13008)
   enzyme: 3-oxoacyl-(acyl-carrier protein) reductase, gene not recorded
- 1-palmitoylglycerol 3-phosphate + a palmitoyl-[acp] <=> dipalmitoyl phosphatidate + a soluble [acyl-carrier protein] (EC 2.3.1.51; RXN0-6705)
   enzyme: 1-acyl-sn-glycerol-3-phosphate acyltransferase domain protein, encoded by SYNPCC7942_1457; located in membrane
- a 5-L-glutamyl-[peptide] + an amino acid <=> an α-(5-L-glutamyl)-amino acid + a peptide (EC 2.3.2.2; GAMMA-GLUTAMYLTRANSFERASE-RXN)
   enzyme: Gamma-glutamyltranspeptidase, encoded by ggt (SYNPCC7942_0185)
   enzyme: gamma-glutamyltranspeptidase, encoded by srpE (SYNPCC7942_B2624)
- a 2-lysophosphatidate + an acyl-[acyl-carrier protein] <=> a phosphatidate + a soluble [acyl-carrier protein] (EC 2.3.1.51; 1-ACYLGLYCEROL-3-P-ACYLTRANSFER-RXN)
   enzyme: 1-acyl-sn-glycerol-3-phosphate acyltransferase, encoded by SYNPCC7942_1457; located in membrane
- a (3Z)-dec-3-enoyl-[acp] [cytosol] + a malonyl-[acp] [cytosol] + H+ [cytosol] <=> a (5Z)-3-oxododec-5-enoyl-[acp] [cytosol] + a soluble [acyl-carrier protein] [cytosol] + CO2 [cytosol] (EC 2.3.1.41; RXN0-2141)
   enzyme: β-ketoacyl-ACP synthase, encoded by fabF (SYNPCC7942_0537); evidence: computational, PMID 15189570
- a phosphatidylcholine + a 1,2-diacyl-sn-glycerol <=> a triacyl-sn-glycerol + a 2-lysophosphatidylcholine (EC 2.3.1.158; RXN-1641)
   enzyme: Phospholipid/glycerol acyltransferase, encoded by plsC2 (SYNPCC7942_1295), plsC1 (SYNPCC7942_1193)
- H+ + pimeloyl-CoA + L-alanine => CO2 + coenzyme A + 8-amino-7-oxononanoate (EC 2.3.1.47; 7KAPSYN-RXN)
   enzyme: 8-amino-7-oxononanoate synthase, encoded by bioF (SYNPCC7942_0027)
- glutathione + a proteinogenic amino acid <=> L-cysteinyl-glycine + an α-(γ-L-glutamyl)-L-amino acid (EC 2.3.2.2; RXN-6601)
   enzyme: Gamma-glutamyltranspeptidase, encoded by ggt (SYNPCC7942_0185)
   enzyme: gamma-glutamyltranspeptidase, encoded by srpE (SYNPCC7942_B2624)
